Organism: Histoplasma mississippiense (Darling's disease fungus)

Member: Molybdopterin synthase catalytic subunit, gene cnxH, UniProt A6R104, EC 2.8.1.12
  2 [molybdopterin-synthase sulfur-carrier protein]-C-terminal-Gly-aminoethanethioate + cyclic pyranopterin phosphate + H2O = molybdopterin + 2 [molybdopterin-synthase sulfur-carrier protein]-C-terminal Gly-Gly + 2 H(+) [RHEA:26333]
  Location: Cytoplasm
  Evidence for the pathway: by sequence model

Pathway: molybdopterin biosynthesis (cofactor biosynthesis) in Histoplasma mississippiense (Darling's disease fungus).
